Regulon: PHO23 regulon
Species: Saccharomyces cerevisiae S288C
Database: Gene Ontology annotations (SGD)
Regulator gene: S000005041, Pho23p

Activated targets (2):
- CTT1 (S000003320), catalase T: target of positive regulation of transcription by RNA polymerase II, mutant phenotype, during or as part of cellular response to heat, PMID 20398213
- ALD3 (S000004779), aldehyde dehydrogenase (NAD(+)) ALD3: target of positive regulation of transcription by RNA polymerase II, mutant phenotype, during or as part of cellular response to heat, PMID 20398213
